Rdh9 (MGI:MGI:2143528)
GO-CAM causal activity model. Organism: Mus musculus.

Annotated activities:
- Rdh9 has all-trans-retinol dehydrogenase (NAD+) activity [direct assay: PMID 11876656]
- Rdh9 acts causally upstream of or within 9-cis-retinoic acid biosynthetic process [direct assay: PMID 11876656]